Reaction: S 3 hydroxy 5Z 8Z tetradecedienyl CoA + NAD(+) = 3 oxo 5Z 8Z tetradec dienyl CoA + NADH
Not balanced or not checked.

The same reaction in each source database:
- BiGG: H+ + Nicotinamide adenine dinucleotide - reduced + 3 oxo  5Z 8Z  tetradec dienyl CoA = Nicotinamide adenine dinucleotide + S  3 hydroxy  5Z 8Z  tetradecedienyl CoA

Names: 3 hydroxyacyl CoA dehydrogenase 3 oxo 5Z 8Z tetradec dienyl CoA

Source identifiers: BiGG HACD31i
MetaNetX MNXR158025
